Curated chemical-gene interactions, Comparative Toxicogenomics Database
Organism: Calyptocephallela gayi

Effects on cell and tissue processes:
- [[[isovaleric acid co-treated with the compound co-treated with triethylamine] results in decreased voltage-gated monoatomic ion channel activity] which results in increased negative regulation of monoatomic ion transmembrane transport] which affects action potential, in Olfactory Receptor Neurons, Cells, Cultured (PMID 10600760)
- [[isovaleric acid co-treated with the compound co-treated with triethylamine] results in decreased ligand-gated monoatomic ion channel activity] which results in decreased detection of chemical stimulus involved in sensory perception, in Olfactory Receptor Neurons, Cells, Cultured (PMID 10600760)
- [isovaleric acid co-treated with the compound co-treated with triethylamine] results in decreased ligand-gated monoatomic ion channel activity, in Olfactory Receptor Neurons, Cells, Cultured (PMID 10600760)
- [[isovaleric acid co-treated with the compound co-treated with triethylamine] results in decreased voltage-gated monoatomic ion channel activity] which results in increased negative regulation of monoatomic ion transmembrane transport, in Olfactory Receptor Neurons, Cells, Cultured (PMID 10600760)
- [isovaleric acid co-treated with the compound co-treated with triethylamine] results in decreased voltage-gated monoatomic ion channel activity, in Olfactory Receptor Neurons, Cells, Cultured (PMID 10600760)

Compound: Pyrazines (MeSH D011719)
